10-hydroxynerol (cpd24998) in ModelSEED biochemistry

formula C10H18O2, charge 0, mass 170.0; SMILES C/C(=C/CO)CC/C=C(\C)CO; InChIKey PREUOUJFXMCMSJ-SCWCTGRGSA-N

Synonyms: 8-hydroxynerol

MetaCyc CPD-7979

Consumed in:
- NADP + 10-hydroxynerol <=> NADPH + 3 H+ + 8-Oxogeranial (rxn36167, EC 1.1.1.71)
- NAD + 10-hydroxynerol <=> NADH + 3 H+ + 8-Oxogeranial (rxn36168, EC 1.1.1.71)